Data on one enzyme class from the literature (BRENDA)
Reaction: N-Carbamoylputrescine + H2O = putrescine + CO2 + NH3
Substrates and products in Selenomonas ruminantium: N-carbamoylputrescine + H2O -> putrescine + CO2 + NH3 [Liao 2008]; N-carbamoylputrescine + H2O -> putrescine + CO2 + NH3 (10 mM, assay at pH 6.5, 10 min, 40°C) [Liao 2008]
Inhibitors (-) in Selenomonas ruminantium: Co2+ (strong inhibitor) [Liao 2008]; Fe2+ (strong inhibitor) [Liao 2008]; Hg2+ (strong inhibitor) [Liao 2008]; iodoacetamide (strong inhibitor) [Liao 2008]; Mn2+ (strong inhibitor) [Liao 2008]; Zn2+ (strong inhibitor) [Liao 2008]
KM in Selenomonas ruminantium: 0.22 mM for N-Carbamoylputrescine [Liao 2008]
Variants in Selenomonas ruminantium: C153A (inactive mutant enzyme) [Liao 2008]; C153A (mutant without enzyme activity) [Liao 2008]; E160A (inactive mutant enzyme) [Liao 2008]; E160A (mutant without enzyme activity) [Liao 2008]
Subunits in Selenomonas ruminantium: dimer (2 * 37000, SDS-PAGE) [Liao 2008]; dimer (2 * 32532, calculated from sequence) [Liao 2008]; homodimer [Liao 2008]
Molecular weight in Selenomonas ruminantium: 32532 Da (2 * 32532, calculated from sequence) [Liao 2008]; 37000 Da (SDS-PAGE) [Liao 2008]; 37000 Da (2 * 37000, SDS-PAGE) [Liao 2008]; 80000 Da (gel filtration) [Liao 2008]
pH optimum in Selenomonas ruminantium: 7 [Liao 2008]; 7 (assay at pH 6.5, 10 min, 40°C) [Liao 2008]
Temperature optimum in Selenomonas ruminantium: 45 °C [Liao 2008]; 45 °C (assay at pH 6.5, 10 min, 40°C) [Liao 2008]
pH stability in Selenomonas ruminantium: 6-8 [Liao 2008]; 6-8 (stable) [Liao 2008]
Thermal stability in Selenomonas ruminantium: 70 °C (AguB activity is stable at up to 70°C for 30 min in 50 mM PIPES buffer, pH 6.5) [Liao 2008]; 70 °C (up to 70°C, stable for 30 min at pH 6.5, 50 mM PIPES buffer) [Liao 2008]
Stability in Selenomonas ruminantium: in 50 mM PIPES buffer at pH 6.5 stable for 30 min up to 70°C [Liao 2008]
Cloning in Selenomonas ruminantium: expressed in Escherichia coli [Liao 2008]; expression in Escherichia coli strain DE3 [Liao 2008]
Purification in Selenomonas ruminantium: recombinant [Liao 2008]
Natural substrates and products in Pseudomonas aeruginosa: N-carbamoylputrescine + H2O -> putrescine + CO2 + NH3 (catalyses final step in putrescine biosynthesis from arginine) [Mercenier 1980]; the alanine-pyruvate cycle is indispensable for polyamine utilization, detailed transcriptome profile analysis of Pseudomonas aeruginosa in response to agmatine and putrescine, overview [Chou 2008]; N-carbamoylputrescine + H2O -> putrescine + CO2 + NH3 (the two acetylpolyamine amidohydrolases, AphA and AphB, are involved in the conversion of agmatine into putrescine, catabolic pathways of agmatine and putrescine, overview) [Chou 2008]
Substrates and products in Pseudomonas aeruginosa: N-carbamoylputrescine + H2O => putrescine + CO2 + NH3 [Mercenier 1980]; N-carbamoylcadaverine + H2O -> cadaverine + CO2 + NH3 (poor substrate) [Nakada 2003]; N-carbamoyldiaminopropane + H2O -> diaminopropane + CO2 + NH3 (poor substrate) [Nakada 2003]; N-carbamoylputrescine + H2O -> putrescine + CO2 + NH3 [Nakada 2003, Chou 2008, Landete 2010]; N-acetylputrescin + H2O -> putrescine + acetate [Chou 2008]
Metals and ions in Pseudomonas aeruginosa: Co2+ (activates) [Chou 2008]; Mg2+ (activates) [Chou 2008]
Activators (+) in Pseudomonas aeruginosa: induction of aphA and aphB by exogenous agmatine and acetylputrescine [Chou 2008]
Inhibitors (-) in Pseudomonas aeruginosa: Hg2+ (79% inhibition at 0.1 mM) [Nakada 2003]; iodoacetamide (88% inhibition at 1 mM) [Nakada 2003]; not inhibitory at 1 mM: arginine, ornithine, EDTA, putrescine, spermidine, spermine [Nakada 2003]; p-chloromercuribenzoate (94% inhibition at 0.1 mM) [Nakada 2003]
KM in Pseudomonas aeruginosa: 0.3 mM for N-Carbamoylputrescine [Mercenier 1980]; 0.5 mM for N-Carbamoylputrescine [Nakada 2003]
Subunits in Pseudomonas aeruginosa: homohexamer (6 * 33000, SDS-PAGE) [Nakada 2003]
Molecular weight in Pseudomonas aeruginosa: 33000 Da (6 * 33000, SDS-PAGE) [Nakada 2003]; 230000 Da (gel filtration) [Nakada 2003]
pH optimum in Pseudomonas aeruginosa: 7.2 [Mercenier 1980]; 8 [Nakada 2003]; 7.8 (assay at) [Chou 2008]
Temperature optimum in Pseudomonas aeruginosa: 40 °C [Nakada 2003]; 37 °C (assay at) [Chou 2008]
Cloning in Pseudomonas aeruginosa: overexpression of gene aphA in Escherichia coli [Chou 2008]
Substrates and products in Arabidopsis thaliana: N-carbamoylputrescine + H2O -> putrescine + CO2 + NH3 [Piotrowski 2003]; N-carbamoylputrescine + H2O -> putrescine + CO2 + NH3 (NCPAH is a nitrilase belonging to a superfamily of C-N hydrolases acting on non-peptide C-N bonds) [Fuell 2010]
KM in Arabidopsis thaliana: 0.135 mM for N-Carbamoylputrescine (pH 8.0, 30°C) [Piotrowski 2003]; 0.135 mM for N-Carbamoylputrescine (recombinant enzyme, pH and temperature not specified in the publication) [Fuell 2010]
Function in Arabidopsis thaliana: metabolism (NCPAH is ivolved in the arginine pathway for putrescine biosynthesis) [Fuell 2010]
Source tissue in Arabidopsis thaliana: found in all organs investigated [Piotrowski 2003]
Subunits in Arabidopsis thaliana: homooctamer [Fuell 2010]
Molecular weight in Arabidopsis thaliana: 279000 Da (PAGE) [Piotrowski 2003]
pH range in Arabidopsis thaliana: 8-9 [Piotrowski 2003]
Temperature optimum in Arabidopsis thaliana: 40 °C [Piotrowski 2003]
Cloning in Arabidopsis thaliana: expression in Escherichia coli, His6-tag [Piotrowski 2003]
Purification in Arabidopsis thaliana: recombinant protein [Piotrowski 2003]
Natural substrates and products in Zea mays: N-carbamoylputrescine + H2O -> putrescine + CO2 + NH3 (catalyses final step in putrescine biosynthesis from arginine) [Yanagisawa 1982]
Substrates and products in Zea mays: N-carbamoylputrescine + H2O -> putrescine + CO2 + NH3 [Yanagisawa 1982]
Inhibitors (-) in Zea mays: Cu2+ [Yanagisawa 1982]; p-hydroxymercuribenzoate [Yanagisawa 1982]; Zn2+ [Yanagisawa 1982]
KM in Zea mays: 0.09 mM for N-Carbamoylputrescine [Yanagisawa 1982]
Localisation in Zea mays: cytosol [Yanagisawa 1982]
Source tissue in Zea mays: shoot [Yanagisawa 1982]
Molecular weight in Zea mays: 125000 Da (gel filtration) [Yanagisawa 1982]
pH optimum in Zea mays: 6.5-7 [Yanagisawa 1982]
Thermal stability in Zea mays: 50 °C (10 min, 47% loss of activity) [Yanagisawa 1982]
Storage in Zea mays: 4°C, 50 mM Tris-HCl buffer, 5 mM mercaptoethanol, 0.1 mM EDTA, pH 7, 3 days, 40% loss of activity [Yanagisawa 1982]
Purification in Zea mays: 70fold [Yanagisawa 1982]
Natural substrates and products in Vitis vinifera: N-carbamoylputrescine + H2O -> putrescine + CO2 + NH3 (catalyses final step in putrescine biosynthesis from arginine) [Mendum 1997]
Substrates and products in Vitis vinifera: 1-(8-aminooctyl)urea + H2O -> CO2 + NH3 + 1,8-diaminooctane [Mendum 1997]; N-amylurea + H2O -> CO2 + NH3 + 1-n-pentanamine [Mendum 1997]; N-butylurea + H2O -> CO2 + NH3 + 1-n-butylamine [Mendum 1997]; N-carbamoyldiaminoheptane + H2O -> CO2 + NH3 + diaminoheptane [Mendum 1997]; N-carbamoyldiaminohexane + H2O -> CO2 + NH3 + diaminohexane [Mendum 1997]; N-carbamoyldiaminopentane + H2O -> CO2 + NH3 + diaminopentane [Mendum 1997]; N-carbamoyldiaminopropane + H2O -> CO2 + NH3 + diaminopropane [Mendum 1997]; N-carbamoylputrescine + H2O -> putrescine + CO2 + NH3 [Mendum 1997]; N-hexylurea + H2O -> CO2 + NH3 + 1-n-hexylamine [Mendum 1997]
Source tissue in Vitis vinifera: callus [Mendum 1997]
pH optimum in Vitis vinifera: 7.5 (assay at) [Mendum 1997]
Natural substrates and products in Rhodococcus sp.: N-carbamoylputrescine + H2O -> putrescine + CO2 + NH3 (1,4-diguanidinobutane degradation pathway) [Shoeb 1994]
Substrates and products in Rhodococcus sp.: carbamoylagmatine + H2O -> ? (63% relative activity compared to carbamoylputrescine) [Shoeb 1994]; N-carbamoyl-beta-alanine + H2O -> ? (12% relative activity compared to carbamoylputrescine) [Shoeb 1994]; N-carbamoylputrescine + H2O -> putrescine + CO2 + NH3 [Shoeb 1994]
Specific activity in Rhodococcus sp.: 0.002 µmol/min/mg (induction by L-asparagine) [Shoeb 1994]; 0.035 µmol/min/mg (induction by agmatine) [Shoeb 1994]; 0.062 µmol/min/mg (induction by 1,4-diguanidinobutane) [Shoeb 1994]
pH optimum in Rhodococcus sp.: 7.5 (assay at) [Shoeb 1994]
Purification in Rhodococcus sp.: partial, 28fold [Shoeb 1994]
Natural substrates and products in Rhodococcus sp. C-x: N-carbamoylputrescine + H2O -> putrescine + CO2 + NH3 (1,4-diguanidinobutane degradation pathway) [Shoeb 1994]
Substrates and products in Rhodococcus sp. C-x: carbamoylagmatine + H2O -> ? (63% relative activity compared to carbamoylputrescine) [Shoeb 1994]; N-carbamoyl-beta-alanine + H2O -> ? (12% relative activity compared to carbamoylputrescine) [Shoeb 1994]; N-carbamoylputrescine + H2O -> putrescine + CO2 + NH3 [Shoeb 1994]
Substrates and products in Paramecium bursaria Chlorella virus 1 / Paramecium bursaria chlorella virus MT325 / Paramecium bursaria Chlorella virus NY2A: N-carbamoylputrescine + H2O -> putrescine + CO2 + NH3 [Baumann 2007]
Cloning in Paramecium bursaria Chlorella virus 1 / Paramecium bursaria chlorella virus MT325 / Paramecium bursaria Chlorella virus NY2A: expressed in Escherichia coli to form C-terminal (His)6-tagged protein [Baumann 2007]

Enzyme: EC 3.5.1.53: N-carbamoylputrescine amidase.
Class: Hydrolases > Acting on carbon-nitrogen bonds, other than peptide bonds > In linear amides
Synonyms: NCP amidohydrolase, N-carbamoylputrescine amidinohydrolase, NLP1, AphA, N-carbamoylputrescine amidohydrolase, AguB, acetylpolyamine amidohydrolase, AphB, N-carbamoyl-putrescine amidohydrolase, NCPAH
KEGG pathways: Arginine and proline metabolism
BRENDA pathways: polyamine pathway
MetaCyc pathways: L-arginine degradation IV (arginine decarboxylase/agmatine deiminase pathway); putrescine biosynthesis II
Protein in Selenomonas ruminantium: Q5KR04 [Liao 2008]
Names used in Selenomonas ruminantium: AguB [Liao 2008]; N-carbamoyl-putrescine amidohydrolase [Liao 2008]; N-carbamoylputrescine amidohydrolase [Liao 2008]; NCP amidohydrolase [Liao 2008]
Protein in Pseudomonas aeruginosa: studied in [Mercenier 1980, Nakada 2003, Landete 2010]; genes aphA and aphB or PA1409 and PA0321 [Chou 2008]
Names used in Pseudomonas aeruginosa: acetylpolyamine amidohydrolase [Chou 2008]; AphA [Chou 2008]; AphB [Chou 2008]; AguB [Landete 2010]; N-carbamoylputrescine amidohydrolase [Landete 2010]
Protein in Arabidopsis thaliana: studied in [Piotrowski 2003, Fuell 2010]
Names used in Arabidopsis thaliana: NLP1 [Piotrowski 2003]; N-carbamoylputrescine amidohydrolase [Fuell 2010]; NCPAH [Fuell 2010]
Protein in Zea mays: studied in [Yanagisawa 1982]
Protein in Vitis vinifera: studied in [Mendum 1997]
Protein in Rhodococcus sp.: studied in [Shoeb 1994]
Protein in Rhodococcus sp. C-x: studied in [Shoeb 1994]
Protein in Paramecium bursaria Chlorella virus 1 / Paramecium bursaria chlorella virus MT325 / Paramecium bursaria Chlorella virus NY2A: studied in [Baumann 2007]

References:
[Yanagisawa 1982] Yanagisawa, H.; Suzuki, Y. Purification and properties of N-carbamylputrescine amidohydrolase from maize shoots (1982), Phytochemistry, 21, 2201-2203.
[Mercenier 1980] Mercenier, A.; Simon, J.P.; Haas, D.; Stalon, V. Catabolism of L-arginine by Pseudomonas aeruginosa (1980), J. Gen. Microbiol., 116, 381-389.
[Shoeb 1994] Shoeb, S.M.; Hirota, M.; Shimizu, E.; Yorifuji, T. Diguanidinobutane (arcaine) degradation in Rhodococcus sp. C-x (1994), Biosci. Biotechnol. Biochem., 58, 859-863.
[Mendum 1997] Mendum, M.L.; Adams D.O. Substrate utilization by grape N-carbamoylputrescine amidohydrolase: the final enzyme in putrescine biosynthesis (1997), Am. J. Enol. Vitic., 48, 137-144.
[Piotrowski 2003] Piotrowski, M.; Janowitz, T.; Kneifel, H. Plant C-N hydrolases and the identification of a plant N-carbamoylputrescine amidohydrolase involved in polyamine biosynthesis (2003), J. Biol. Chem., 278, 1708-1712.
[Nakada 2003] Nakada, Y.; Itoh, Y. Identification of the putrescine biosynthetic genes in Pseudomonas aeruginosa and characterization of agmatine deiminase and N-carbamoylputrescine amidohydrolase of the arginine decarboxylase pathway (2003), Microbiology, 149, 707-714.
[Liao 2008] Liao, S.; Poonpairoj, P.; Ko, K.; Takatuska, Y.; Yamaguchi, Y.; Abe, N.; Kaneko, J.; Kamio, Y. Occurrence of agmatine pathway for putrescine synthesis in Selenomonas ruminatium (2008), Biosci. Biotechnol. Biochem., 72, 445-455.
[Baumann 2007] Baumann, S.; Sander, A.; Gurnon, J.R.; Yanai-Balser, G.M.; Van Etten, J.L.; Piotrowski, M. Chlorella viruses contain genes encoding a complete polyamine biosynthetic pathway (2007), Virology, 360, 209-217.
[Chou 2008] Chou, H.T.; Kwon, D.H.; Hegazy, M.; Lu, C.D. Transcriptome analysis of agmatine and putrescine catabolism in Pseudomonas aeruginosa PAO1 (2008), J. Bacteriol., 190, 1966-1975.
[Fuell 2010] Fuell, C.; Elliott, K.A.; Hanfrey, C.C.; Franceschetti, M.; Michael, A.J. Polyamine biosynthetic diversity in plants and algae (2010), Plant Physiol. Biochem., 48, 513-520.
[Landete 2010] Landete, J.M.; Arena, M.E.; Pardo, I.; Manca de Nadra, M.C.; Ferrer, S. The role of two families of bacterial enzymes in putrescine synthesis from agmatine via agmatine deiminase (2010), Int. Microbiol., 13, 169-177.